EC 2.7.1.21: thymidine kinase

Reaction catalysed:
- thymidine + ATP = dTMP + ADP + H(+)
Comments:
- Deoxyuridine can also act as acceptor.
- dGTP can also act as donor.
- The deoxypyrimidine kinase complex induced by Herpes simplex virus catalyzes this reaction as well as those of EC 2.7.1.114, EC 2.7.1.118 and EC 2.7.4.9.
- Formerly EC 2.7.1.75.
Class: Transferases (EC 2.-.-.-) > Transferring phosphorus-containing groups (EC 2.7.-.-) > Phosphotransferases with an alcohol group as acceptor (EC 2.7.1.-)
Rhea reactions: thymidine + ATP = dTMP + ADP + H(+) (RHEA:19129)
Pathways recorded on its proteins:
- Purine metabolism (2)
- Pyrimidine metabolism (2)

Swiss-Prot proteins (256 in 253 organisms):
- Acanthamoeba polyphaga mimivirus (APMV): TK (Q5UP25)
- African swine fever virus (isolate Pig/Kenya/KEN-50/1950) (ASFV): Ken-062 (P0C8I3)
- African swine fever virus (isolate Tick/Malawi/Lil 20-1/1983) (ASFV): Mal-058 (P0C8I4)
- African swine fever virus (isolate Tick/South Africa/Pretoriuskop Pr4/1996) (ASFV): Pret-062 (P0C8I5)
- African swine fever virus (isolate Warthog/Namibia/Wart80/1980) (ASFV): War-060 (P0C8I6)
- African swine fever virus (strain Badajoz 1971 Vero-adapted) (Ba71V) (ASFV): Ba71V-050 (P18555)
- Agrobacterium fabrum (strain C58 / ATCC 33970) (Agrobacterium tumefaciens (strain C58)): tdk (Q7CXF9)
- Albidiferax ferrireducens (strain ATCC BAA-621 / DSM 15236 / T118) (Rhodoferax ferrireducens): tdk (Q21Q74)
- Alcelaphine herpesvirus 1 (strain C500) (AlHV-1) (Malignant catarrhal fever virus): TK (O36371)
- Alcelaphine herpesvirus 1 (strain WC11) (AlHV-1) (Malignant catarrhal fever virus): TK (P33802)
- Aliivibrio fischeri (strain ATCC 700601 / ES114) (Vibrio fischeri): tdk (Q5E4F2)
- Amsacta moorei entomopoxvirus (AmEPV): TK (P28852)
- Anoxybacillus flavithermus (strain DSM 21510 / WK1): tdk (B7GMH4)
- Arabidopsis thaliana (Mouse-ear cress): TK1A (Q9S750), TK1B (F4KBF5)
- Aster yellows witches'-broom phytoplasma (strain AYWB): tdk (Q2NIM1)
- Bacillus anthracis: tdk (Q81JX0)
- Bacillus anthracis (strain A0248): tdk (C3P292)
- Bacillus anthracis (strain CDC 684 / NRRL 3495): tdk (C3LFK4)
- Bacillus cereus (strain 03BB102): tdk (C1F0Q7)
- Bacillus cereus (strain AH187): tdk (B7HY90)
- Bacillus cereus (strain AH820): tdk (B7JHF2)
- Bacillus cereus (strain ATCC 10987 / NRS 248): tdk (Q72XC1)
- Bacillus cereus (strain ATCC 14579 / DSM 31 / CCUG 7414 / JCM 2152 / NBRC 15305 / NCIMB 9373 / NCTC 2599 / NRRL B-3711): tdk (Q814U0)
- Bacillus cereus (strain B4264): tdk (B7HFM8)
- Bacillus cereus (strain G9842): tdk (B7IQY3)
- Bacillus cereus (strain Q1): tdk (B9IRW3)
- Bacillus cereus (strain ZK / E33L): tdk (Q630R8)
- Bacillus cytotoxicus (strain DSM 22905 / CIP 110041 / 391-98 / NVH 391-98): tdk (A7GV80)
- Bacillus licheniformis (strain ATCC 14580 / DSM 13 / JCM 2505 / CCUG 7422 / NBRC 12200 / NCIMB 9375 / NCTC 10341 / NRRL NRS-1264 / Gibson 46): tdk (Q65DU6)
- Bacillus mycoides (strain KBAB4) (Bacillus weihenstephanensis): tdk (A9VSC8)
- Bacillus pumilus (strain SAFR-032): tdk (A8FID5)
- Bacillus subtilis (strain 168): tdk (Q03221)
- Bacillus subtilis subsp. natto: tdk (O52951)
- Bacillus thuringiensis (strain Al Hakam): tdk (A0RLB6)
- Bacillus thuringiensis subsp. konkukian (strain 97-27): tdk (Q6HAV3)
- Bacillus velezensis (strain DSM 23117 / BGSC 10A6 / LMG 26770 / FZB42) (Bacillus amyloliquefaciens subsp. plantarum): tdk (A7Z9S5)
- Bacteroides fragilis (strain ATCC 25285 / DSM 2151 / CCUG 4856 / JCM 11019 / LMG 10263 / NCTC 9343 / Onslow / VPI 2553 / EN-2): tdk (Q5LHP5)
- Bacteroides fragilis (strain YCH46): tdk (Q64YL9)
- Bacteroides thetaiotaomicron (strain ATCC 29148 / DSM 2079 / JCM 5827 / CCUG 10774 / NCTC 10582 / VPI-5482 / E50): tdk (Q8A5G4)
- Bdellovibrio bacteriovorus (strain ATCC 15356 / DSM 50701 / NCIMB 9529 / HD100): tdk (Q6MHW4)
- Blochmanniella floridana: tdk (Q7VQZ6)
- Blochmanniella pennsylvanica (strain BPEN): tdk (Q492N1)
- Bos taurus (Bovine): TK1 (A5D7R8)
- Bovine herpesvirus 1 (strain 6660) (BoHV-1) (Infectious bovine rhinotracheitis virus): TK (P24096)
- Bovine herpesvirus 1.2 (strain Q3932) (BoHV-1) (Infectious bovine rhinotracheitis virus): TK (P24424)
- Bovine herpesvirus 2 (strain BHM-1) (BoHV-2) (Bovine mammillitis virus): TK (P22649)
- Bovine herpesvirus 5 (strain N569) (BoHV-5) (Bovine encephalitis herpesvirus): TK (P36226)
- Caldanaerobacter subterraneus subsp. tengcongensis (strain DSM 15242 / JCM 11007 / NBRC 100824 / MB4) (Thermoanaerobacter tengcongensis): tdk (Q8RDA1)
- Chloroflexus aggregans (strain MD-66 / DSM 9485): tdk (B8G6Y1)
- Chloroflexus aurantiacus (strain ATCC 29364 / DSM 637 / Y-400-fl): tdk (B9LJ65)
- Chloroflexus aurantiacus (strain ATCC 29366 / DSM 635 / J-10-fl): tdk (A9WGI6)
- Choristoneura biennis entomopoxvirus (CbEPV): TK (Q05879)
- Choristoneura fumiferana entomopoxvirus (CfEPV): TK (Q05880)
- Chromobacterium violaceum (strain ATCC 12472 / DSM 30191 / JCM 1249 / CCUG 213 / NBRC 12614 / NCIMB 9131 / NCTC 9757 / MK): tdk (Q7NVK0)
- Clostridium acetobutylicum (strain ATCC 824 / DSM 792 / JCM 1419 / IAM 19013 / LMG 5710 / NBRC 13948 / NRRL B-527 / VKM B-1787 / 2291 / W): tdk (Q97F65)
- Clostridium botulinum (strain 657 / Type Ba4): tdk (C3KYH2)
- Clostridium botulinum (strain ATCC 19397 / Type A): tdk (A7FQF9)
- Clostridium botulinum (strain Hall / ATCC 3502 / NCTC 13319 / Type A): tdk (A5HY32)
- Clostridium botulinum (strain Kyoto / Type A2): tdk (C1FQ94)
- Clostridium botulinum (strain Langeland / NCTC 10281 / Type F): tdk (A7G9N9)
- Clostridium botulinum (strain Loch Maree / Type A3): tdk (B1KSQ8)
- Clostridium botulinum (strain Okra / Type B1): tdk (B1IE18)
- Clostridium tetani (strain Massachusetts / E88): tdk (Q898Y8)
- Colwellia psychrerythraea (strain 34H / ATCC BAA-681) (Vibrio psychroerythus): tdk (Q483R5)
- Coprothermobacter proteolyticus (strain ATCC 35245 / DSM 5265 / OCM 4 / BT): tdk (B5Y8S5)
- Coxiella burnetii (strain RSA 493 / Nine Mile phase I): tdk (Q83A42)
- Cricetulus griseus (Chinese hamster) (Cricetulus barabensis griseus): TK1 (P09768)
- Cutibacterium acnes (strain DSM 16379 / KPA171202) (Propionibacterium acnes): tdk (Q6A8W6)
- Deinococcus deserti (strain DSM 17065 / CIP 109153 / LMG 22923 / VCD115): tdk (C1D0Z6)
- Deinococcus radiodurans (strain ATCC 13939 / DSM 20539 / JCM 16871 / CCUG 27074 / LMG 4051 / NBRC 15346 / NCIMB 9279 / VKM B-1422 / R1): tdk (Q9RSY5)
- Dictyoglomus thermophilum (strain ATCC 35947 / DSM 3960 / H-6-12): tdk (B5YDB0)
- Dictyoglomus turgidum (strain DSM 6724 / Z-1310): tdk (B8E001)
- Dictyostelium discoideum (Social amoeba): thyB (Q27564)
- Elephantid herpesvirus 1 (isolate Asian elephant/Berlin/Kiba/1998) (EIHV-1) (Elephant endotheliotropic herpesvirus): TK (Q18LE8)
- Encephalitozoon cuniculi (strain GB-M1) (Microsporidian parasite): TK (O96720)
- Enterobacteria phage T4 (Bacteriophage T4): TK (P13300)
- Enterococcus faecalis (strain ATCC 700802 / V583): tdk (Q831F5)
- Epstein-Barr virus (strain AG876) (HHV-4) (Human herpesvirus 4): TK (Q1HVD1)
- Epstein-Barr virus (strain B95-8) (HHV-4) (Human herpesvirus 4): TK (P03177)
- Equine herpesvirus 1 (strain Ab4p) (EHV-1) (Equine abortion virus): TK (P69185)
- Equine herpesvirus 1 (strain HVS25A) (EHV-1) (Equine abortion virus): TK (P69186)
- Equine herpesvirus 2 (strain 86/87) (EHV-2): TK (Q66624)
- Equine herpesvirus 4 (strain 1942) (EHV-4) (Equine rhinopneumonitis virus): TK (P24425)
- Escherichia coli (strain K12): tdk (P23331)
- Escherichia coli O157:H7: tdk (P0A3L9)
- Escherichia coli O6:H1 (strain CFT073 / ATCC 700928 / UPEC): tdk (Q8FHX4)
- Feline herpesvirus 1 (FeHV-1) (Feline viral rhinotracheitis virus): TK (P13159)
- Fowlpox virus (strain NVSL) (FPV): TK (P10052)
- Francisella tularensis subsp. holarctica (strain LVS): tdk (Q2A3U3)
- Francisella tularensis subsp. tularensis (strain SCHU S4 / Schu 4): tdk (Q5NH50)
- Gallid herpesvirus 2 (strain Chicken/Md5/ATCC VR-987) (GaHV-2) (Marek's disease herpesvirus type 1): TK (Q9E6P5)
- Gallid herpesvirus 2 (strain RB-1b) (GaHV-2) (Marek's disease herpesvirus type 1): TK (P17653)
- Gallus gallus (Chicken): TK1 (P04047)
- Geobacillus kaustophilus (strain HTA426): tdk (Q5KUH1)
- Geobacillus sp. (strain WCH70): tdk (C5D9N8)
- Geobacillus thermodenitrificans (strain NG80-2): tdk (A4ITL0)
- Haemophilus ducreyi (strain 35000HP / ATCC 700724): tdk (Q7VLH2)
- Haemophilus influenzae (strain 86-028NP): tdk (Q4QN19)
- Haemophilus influenzae (strain ATCC 51907 / DSM 11121 / KW20 / Rd): tdk (P44309)
- Halalkalibacterium halodurans (strain ATCC BAA-125 / DSM 18197 / FERM 7344 / JCM 9153 / C-125) (Bacillus halodurans): tdk (Q9K6F0)
- Halobacterium salinarum (strain ATCC 29341 / DSM 671 / R1): tdk (B0R5S5)
- Halobacterium salinarum (strain ATCC 700922 / JCM 11081 / NRC-1) (Halobacterium halobium): tdk (Q9HPQ9)
- Haloquadratum walsbyi (strain DSM 16790 / HBSQ001): tdk (Q18J88)
- Homo sapiens (Human): TK1 (P04183), TK2 (O00142)
- Human herpesvirus 1 (HHV-1) (Human herpes simplex virus 1): TK (Q9QNF7)
- Human herpesvirus 1 (strain 17) (HHV-1) (Human herpes simplex virus 1): TK (P0DTH5)
- Human herpesvirus 1 (strain CL101) (HHV-1) (Human herpes simplex virus 1): TK (P06478)
- Human herpesvirus 1 (strain HFEM) (HHV-1) (Human herpes simplex virus 1): TK (P08333)
- Human herpesvirus 1 (strain KOS) (HHV-1) (Human herpes simplex virus 1): TK (P17402)
- Human herpesvirus 1 (strain SC16) (HHV-1) (Human herpes simplex virus 1): TK (P06479)
- Human herpesvirus 2 (strain 333) (HHV-2) (Human herpes simplex virus 2): TK (P04407)
- Human herpesvirus 2 (strain HG52) (HHV-2) (Human herpes simplex virus 2): TK (P89446)
- Human herpesvirus 4 (strain GD1) (HHV-4): TK (Q3KSQ2)
- Human herpesvirus 8 type P (isolate GK18) (HHV-8) (Kaposi's sarcoma-associated herpesvirus): TK (F5HB62)
- Ictalurid herpesvirus 1 (strain Auburn) (IcHV-1) (Channel catfish herpesvirus): TK (P28855)
- Idiomarina loihiensis (strain ATCC BAA-735 / DSM 15497 / L2-TR): tdk (Q5QWC7)
- Infectious laryngotracheitis virus (strain Thorne V882) (ILTV) (Gallid herpesvirus 1): TK (P23983)
- Jannaschia sp. (strain CCS1): tdk (Q28M21)
- Lactiplantibacillus plantarum (strain ATCC BAA-793 / NCIMB 8826 / WCFS1) (Lactobacillus plantarum): tdk (Q88UT1)
- Lactobacillus acidophilus (strain ATCC 700396 / NCK56 / N2 / NCFM): tdk (Q5FKZ1)
- Lactobacillus johnsonii (strain CNCM I-12250 / La1 / NCC 533): tdk (Q74K26)
- Lactococcus lactis subsp. lactis (strain IL1403) (Streptococcus lactis): tdk (Q9CHX5)
- Latilactobacillus sakei subsp. sakei (strain 23K) (Lactobacillus sakei subsp. sakei): tdk (Q38WJ3)
- Legionella pneumophila (strain Lens): tdk (Q5WYR3)
- Legionella pneumophila (strain Paris): tdk (Q5X7B5)
- Legionella pneumophila subsp. pneumophila (strain Philadelphia 1 / ATCC 33152 / DSM 7513): tdk (Q5ZXU5)
- Listeria innocua serovar 6a (strain ATCC BAA-680 / CLIP 11262): tdk (Q927U9)
- Listeria monocytogenes serotype 4b (strain F2365): tdk (Q71WN4)
- Listeria monocytogenes serovar 1/2a (strain ATCC BAA-679 / EGD-e): tdk (Q8Y4A7)
- Macaca fascicularis (Crab-eating macaque) (Cynomolgus monkey): TK2 (Q9N0C5)
- Macrococcoides caseolyticum (strain JCSC5402) (Macrococcus caseolyticus): tdk (B9E8G2)
- Malacoplasma penetrans (strain HF-2) (Mycoplasma penetrans): tdk (Q8EU99)
- Mannheimia succiniciproducens (strain KCTC 0769BP / MBEL55E): tdk (Q65RN9)
- Meleagrid herpesvirus 1 (MeHV-1) (Turkey herpesvirus): TK (P25987)
- Meleagrid herpesvirus 1 (strain FC126) (MeHV-1) (Turkey herpesvirus): TK (P13157)
- Mesomycoplasma hyopneumoniae (strain 232) (Mycoplasma hyopneumoniae): tdk (Q5ZZT0)
- Mesomycoplasma hyopneumoniae (strain 7448) (Mycoplasma hyopneumoniae): tdk (Q4A7B8)
- Mesomycoplasma hyopneumoniae (strain J / ATCC 25934 / NCTC 10110) (Mycoplasma hyopneumoniae): tdk (Q4A977)
- Mesoplasma florum (strain ATCC 33453 / NBRC 100688 / NCTC 11704 / L1) (Acholeplasma florum): tdk (Q6F0I2)
- Mesorhizobium japonicum (strain LMG 29417 / CECT 9101 / MAFF 303099) (Mesorhizobium loti (strain MAFF 303099)): tdk (Q98HR4)
- Metamycoplasma arthritidis (strain 158L3-1) (Mycoplasma arthritidis): tdk (B3PM40)
- Monkeypox virus (MPXV): OPG101 (A0A7H0DN73)
- Monkeypox virus (strain Zaire-96-I-16) (MPXV): OPG101 (P04363)
- Mus musculus (Mouse): Tk1 (P04184), Tk2 (Q9R088)
- Mycoplasma capricolum subsp. capricolum (strain California kid / ATCC 27343 / NCTC 10154): tdk (Q2SSX9)
- Mycoplasma mobile (strain ATCC 43663 / 163K / NCTC 11711) (Mesomycoplasma mobile): tdk (Q6KH30)
- Mycoplasma mycoides subsp. mycoides SC (strain CCUG 32753 / NCTC 10114 / PG1): tdk (Q8VVL0)
- Mycoplasmoides gallisepticum (strain R(low / passage 15 / clone 2)) (Mycoplasma gallisepticum): tdk (Q8RLE0)
- Mycoplasmoides genitalium (strain ATCC 33530 / DSM 19775 / NCTC 10195 / G37) (Mycoplasma genitalium): tdk (P47280)
- Mycoplasmoides pneumoniae (strain ATCC 29342 / M129 / Subtype 1) (Mycoplasma pneumoniae): tdk (P75070)
- Myxoma virus (strain Lausanne) (MYXV): TK (Q9Q8N6)
- Myxoma virus (strain Uriarra) (MYXV): TK (P28851)
- Novosphingobium aromaticivorans (strain ATCC 700278 / DSM 12444 / CCUG 56034 / CIP 105152 / NBRC 16084 / F199): tdk (Q2G5F0)
- Oceanobacillus iheyensis (strain DSM 14371 / CIP 107618 / JCM 11309 / KCTC 3954 / HTE831): tdk (Q8EM59)
- Onion yellows phytoplasma (strain OY-M): tdk (Q6YRB1)
- Oryza sativa subsp. japonica (Rice): TK (O81263)
- Pasteurella multocida (strain Pm70): tdk (P57926)
- Pectobacterium atrosepticum (strain SCRI 1043 / ATCC BAA-672) (Erwinia carotovora subsp. atroseptica): tdk (Q6D4R3)
- Phocaeicola vulgatus (strain ATCC 8482 / DSM 1447 / JCM 5826 / CCUG 4940 / NBRC 14291 / NCTC 11154) (Bacteroides vulgatus): tdk (A6L1E7)
- Photobacterium profundum (strain SS9): tdk (Q6LT81)
- Photorhabdus laumondii subsp. laumondii (strain DSM 15139 / CIP 105565 / TT01) (Photorhabdus luminescens subsp. laumondii): tdk (Q7N457)
- Porphyromonas gingivalis (strain ATCC 33277 / DSM 20709 / CIP 103683 / JCM 12257 / NCTC 11834 / 2561): tdk (B2RJJ6)
- Porphyromonas gingivalis (strain ATCC BAA-308 / W83): tdk (Q7MVV7)
- Pseudoalteromonas translucida (strain TAC 125): tdk (Q3IBU5)
- Pseudothermotoga lettingae (strain ATCC BAA-301 / DSM 14385 / NBRC 107922 / TMO) (Thermotoga lettingae): tdk (A8F7B3)
- Psittacid herpesvirus 1 (isolate Amazon parrot/-/97-0001/1997) (PsHV-1) (Pacheco's disease virus): TK (Q6UDK9)
- Pyrobaculum aerophilum (strain ATCC 51768 / DSM 7523 / JCM 9630 / CIP 104966 / NBRC 100827 / IM2): tdk (Q8ZV53)
- Rabbit fibroma virus (strain Kasza) (RFV) (Shope fibroma virus (strain Kasza)): TK (P07605)
- Raccoon poxvirus (RCN): OPG101 (Q90029)
- Rattus norvegicus (Rat): Tk1 (P27158)
- Rhizobium etli (strain ATCC 51251 / DSM 11541 / JCM 21823 / NBRC 15573 / CFN 42): tdk (Q2K5N6)
- Rhizobium meliloti (strain 1021) (Ensifer meliloti) (Sinorhizobium meliloti): tdk (Q92N38)
- Rhodopirellula baltica (strain DSM 10527 / NCIMB 13988 / SH1): tdk (Q7UFR1)
- Rhodothermus sp. (strain ITI 518): tdk (Q9ZIG2)
- Roseiflexus castenholzii (strain DSM 13941 / HLO8): tdk (A7NI79)
- Roseiflexus sp. (strain RS-1): tdk (A5UZV5)
- Ruegeria pomeroyi (strain ATCC 700808 / DSM 15171 / DSS-3) (Silicibacter pomeroyi): tdk (Q5LUY8)
- Saimiriine herpesvirus 1 (strain MV-5-4-PSL) (SaHV-1) (Marmoset herpesvirus): TK (P04408)
- Saimiriine herpesvirus 2 (strain 11) (SaHV-2) (Herpesvirus saimiri): TK (P21293)
- Salinibacter ruber (strain DSM 13855 / M31): tdk (Q2RZH4)
- Salmonella choleraesuis (strain SC-B67): tdk (Q57NR0)
- Salmonella paratyphi A (strain ATCC 9150 / SARB42): tdk (Q5PCT4)
- Salmonella typhi: tdk (Q8XFQ8)
- Salmonella typhimurium (strain LT2 / SGSC1412 / ATCC 700720): tdk (Q7CQF3)
- Sheeppox virus (strain KS-1) (SPPV) (Capripoxvirus (strain KS-1)): TK (P16600)
- Shewanella oneidensis (strain ATCC 700550 / JCM 31522 / CIP 106686 / LMG 19005 / NCIMB 14063 / MR-1): tdk (Q8ECK0)
- Shigella boydii serotype 4 (strain Sb227): tdk (Q31ZS8)
- Shigella dysenteriae serotype 1 (strain Sd197): tdk (Q32GW8)
- Shigella flexneri: tdk (P0A3M0)
- Shigella sonnei (strain Ss046): tdk (Q3Z0V3)
- Shouchella clausii (strain KSM-K16) (Alkalihalobacillus clausii): tdk (Q5WB52)
- Staphylococcus aureus (strain COL): tdk (Q5HE81)
- Staphylococcus aureus (strain MRSA252): tdk (Q6GEV6)
- Staphylococcus aureus (strain MSSA476): tdk (Q6G7J1)
- Staphylococcus aureus (strain MW2): tdk (Q8NVG5)
- Staphylococcus aureus (strain Mu50 / ATCC 700699): tdk (P65230)
- Staphylococcus aureus (strain N315): tdk (P65231)
- Staphylococcus aureus (strain USA300): tdk (Q2FF09)
- Staphylococcus aureus (strain bovine RF122 / ET3-1): tdk (Q2YUN4)
- Staphylococcus epidermidis (strain ATCC 12228 / FDA PCI 1200): tdk (Q8CRM9)
- Staphylococcus epidermidis (strain ATCC 35984 / DSM 28319 / BCRC 17069 / CCUG 31568 / BM 3577 / RP62A): tdk (Q5HMA3)
- Staphylococcus haemolyticus (strain JCSC1435): tdk (Q4L800)
- Staphylococcus saprophyticus subsp. saprophyticus (strain ATCC 15305 / DSM 20229 / NCIMB 8711 / NCTC 7292 / S-41): tdk (Q49Z66)
- Streptococcus agalactiae serotype III (strain NEM316): tdk (Q8E5C2)
- Streptococcus agalactiae serotype Ia (strain ATCC 27591 / A909 / CDC SS700): tdk (Q3K118)
- Streptococcus agalactiae serotype V (strain ATCC BAA-611 / 2603 V/R): tdk (Q8DZM3)
- Streptococcus gordonii (strain Challis / ATCC 35105 / BCRC 15272 / CH1 / DL1 / V288): tdk (P47848)
- Streptococcus mutans serotype c (strain ATCC 700610 / UA159): tdk (Q8DU63)
- Streptococcus pneumoniae (strain ATCC BAA-255 / R6): tdk (Q8DPZ6)
- Streptococcus pneumoniae serotype 4 (strain ATCC BAA-334 / TIGR4): tdk (Q97R22)
- Streptococcus pyogenes serotype M1: tdk (Q99ZP6)
- Streptococcus pyogenes serotype M18 (strain MGAS8232): tdk (Q8P126)
- Streptococcus pyogenes serotype M28 (strain MGAS6180): tdk (Q48TL1)
- Streptococcus pyogenes serotype M3 (strain ATCC BAA-595 / MGAS315): tdk (P0DB96)
- Streptococcus pyogenes serotype M3 (strain SSI-1): tdk (P0DB97)
- Streptococcus pyogenes serotype M6 (strain ATCC BAA-946 / MGAS10394): tdk (Q5XC70)
- Streptococcus thermophilus (strain ATCC BAA-250 / LMG 18311): tdk (Q5M4W5)
- Streptococcus thermophilus (strain CNRZ 1066): tdk (Q5M0B8)
- Streptomyces avermitilis (strain ATCC 31267 / DSM 46492 / JCM 5070 / NBRC 14893 / NCIMB 12804 / NRRL 8165 / MA-4680): tdk (Q82KI9)
- Streptomyces coelicolor (strain ATCC BAA-471 / A3(2) / M145): tdk (O50519)
- Suid herpesvirus 1 (strain NIA-3) (SuHV-1) (Pseudorabies virus (strain NIA-3)): TK (P27363)
- Swinepox virus (strain Kasza) (SWPV): TK (P23335)
- Thermoanaerobacter pseudethanolicus (strain ATCC 33223 / 39E) (Clostridium thermohydrosulfuricum): tdk (B0K7G9)
- Thermoanaerobacter sp. (strain X514): tdk (B0K1F4)
- Thermococcus kodakarensis (strain ATCC BAA-918 / JCM 12380 / KOD1) (Pyrococcus kodakaraensis (strain KOD1)): tdk (Q5JGT7)
- Thermotoga maritima (strain ATCC 43589 / DSM 3109 / JCM 10099 / NBRC 100826 / MSB8): tdk (Q9WYN2)
- Thermotoga petrophila (strain ATCC BAA-488 / DSM 13995 / JCM 10881 / RKU-1): tdk (A5IK18)
- Thermotoga sp. (strain RQ2): tdk (B1L989)
- Ureaplasma parvum serovar 3 (strain ATCC 27815 / 27 / NCTC 11736): tdk (B1AJN5)
- Ureaplasma parvum serovar 3 (strain ATCC 700970): tdk (Q9PPP5)
- Ureaplasma urealyticum serovar 10 (strain ATCC 33699 / Western): tdk (B5ZCA9)
- Vaccinia virus (strain Ankara) (VACV): OPG101 (O57203)
- Vaccinia virus (strain Copenhagen) (VACV): OPG101 (P68564)
- Vaccinia virus (strain Tian Tan) (VACV): OPG101 (Q9JFB7)
- Vaccinia virus (strain Western Reserve) (VACV) (Vaccinia virus (strain WR)): OPG101 (P68563)
- Varicella-zoster virus (strain Dumas) (HHV-3) (Human herpesvirus 3): TK (P09250)
- Varicella-zoster virus (strain Oka vaccine) (HHV-3) (Human herpesvirus 3): TK (P0C0E6)
- Variola virus: OPG101 (P0DOM8)
- Variola virus (isolate Human/India/Ind3/1967) (VARV) (Smallpox virus): OPG101 (P0DOM7)
- Vibrio cholerae serotype O1 (strain ATCC 39315 / El Tor Inaba N16961): tdk (Q9KST9)
- Vibrio parahaemolyticus serotype O3:K6 (strain RIMD 2210633): tdk (Q87QJ8)
- Vibrio vulnificus (strain CMCP6): tdk (Q8D8R2)
- Vibrio vulnificus (strain YJ016): tdk (Q7MLR4)
- Xanthomonas campestris pv. campestris (strain 8004): tdk (Q4UNV0)
- Xanthomonas campestris pv. campestris (strain ATCC 33913 / DSM 3586 / NCPPB 528 / LMG 568 / P 25): tdk (Q8P3C8)
- Xanthomonas citri pv. citri (strain 306): tdk (Q8PEQ8)
- Xanthomonas euvesicatoria pv. vesicatoria (strain 85-10) (Xanthomonas campestris pv. vesicatoria): tdk (Q3BM98)
- Xanthomonas oryzae pv. oryzae (strain KACC10331 / KXO85): tdk (Q5H6C5)
- Xanthomonas oryzae pv. oryzae (strain MAFF 311018): tdk (Q2P902)
- Yaba monkey tumor virus (strain VR587) (YMTV): TK (Q90033)
- Yersinia pestis: tdk (Q8ZEJ1)
- Yersinia pseudotuberculosis serotype I (strain IP32953): tdk (Q66AM8)
- Zymomonas mobilis subsp. mobilis (strain ATCC 31821 / ZM4 / CP4): tdk (Q5NQ29)
